Organism: Aeromonas salmonicida (strain A449)

Sub-pathway: succinate from succinyl-CoA (ligase route)
Step 1 of 1: Succinate--CoA ligase [ADP-forming] subunit beta, gene sucC (ASA_2355), UniProt A4SND2, EC 6.2.1.5
  succinyl-CoA + ADP + phosphate => succinate + ATP + CoA [RHEA:17661]
  succinyl-CoA + GDP + phosphate => GTP + succinate + CoA [RHEA:22120]
  Cofactors: Mg(2+)
  Function: Succinyl-CoA synthetase functions in the citric acid cycle (TCA), coupling the hydrolysis of succinyl-CoA to the synthesis of either ATP or GTP and thus represents the only step of substrate-level phosphorylation in the TCA. The beta subunit provides nucleotide specificity of the enzyme and binds the substrate succinate, while the binding sites for coenzyme A and phosphate are found in the alpha subunit.
  Evidence for the pathway: by sequence model

Pathway: tricarboxylic acid cycle (carbohydrate metabolism) in Aeromonas salmonicida (strain A449).
